# osmoprotectant transport system ATP-binding protein
KEGG ortholog K05847
Symbol: opuA
EC: 7.6.2.9

Pathways
  ABC transporters (map02010)

Functional classification
  KEGG Orthology (KO) > Brite Hierarchies > Protein families: signaling and cellular processes > Transporters
  Enzymes > 7. Translocases > 7.6  Catalysing the translocation of other compounds > 7.6.2  Linked to the hydrolysis of a nucleoside triphosphate > 7.6.2.9  ABC-type quaternary amine transporter
  Transporters > ABC transporters, prokaryotic type > Mineral and organic ion transporters > Osmoprotectant transporter

Genes in model organisms
  Escherichia coli K-12 MG1655: yehX
  Bacillus subtilis subsp. subtilis 168: opuBA, opuCA
  Mycobacterium tuberculosis H37Rv: proV
  Pseudomonas aeruginosa PAO1: PA3891

Cross-references
  COG: COG1125
  GO: 0015418
  TC: 3.A.1.12

References
  Lin Y and Hansen JN. Characterization of a chimeric proU operon in a subtilin-producing mutant of Bacillus subtilis 168. J Bacteriol 177:6874-80 (1995) PMID:7592481
  Kappes RM et al. Three transport systems for the osmoprotectant glycine betaine operate in Bacillus subtilis: characterization of OpuD. J Bacteriol 178:5071-9 (1996) PMID:8752321
  Kappes RM et al. Two evolutionarily closely related ABC transporters mediate the uptake of choline for synthesis of the osmoprotectant glycine betaine in Bacillus subtilis. Mol Microbiol 32:203-16 (1999) doi:10.1046/j.1365-2958.1999.01354.x
